C8G (Homo sapiens): relations recorded in Comparative Toxicogenomics Database
Gene-to-gene relations here were derived automatically, often by joining two papers through a shared chemical. They need not mean that one gene acts on the other.

C8G has its expression controlled by PPARA [PMID 19710929].
C8G has its state changed by ABCG2 [PMID 23896426, 37660740]; CA1 [PMID 23720494, 23896426]; EGF [PMID 1502195, 23896426]; ESR1 [PMID 23896426, 31689473]; GCLC [PMID 23896426]; HSPA1B [PMID 16513158, 23896426]; IFNA1 [PMID 16005709, 23896426]; IFNA13 [PMID 16005709, 23896426]; IFNG [PMID 19306086, 23896426]; IL1A [PMID 1502195, 9278552, 23896426]; IL1B [PMID 1502195, 23896426]; IL6 [PMID 16513158, 20471814, 21333594, 23896426]; LEP [PMID 10965932, 23896426]; MCOLN1 [PMID 20864526, 23896426]; MIR182 [PMID 22045813, 23896426]; MIR183 [PMID 22045813, 23896426]; MIR96 [PMID 22045813, 23896426]; MT1A [PMID 22995156, 23896426]; MT2A [PMID 20303360, 21328412, 23896426]; NBDY [PMID 23720494, 23896426]; NGB [PMID 19154338, 23896426]; PPCDC [PMID 23720494, 23896426]; PSEN1 [PMID 21239495, 23896426]; SLC11A2 [PMID 12388109, 19306086, 22562489, 23896426, 28904291]; SLC30A1 [PMID 18615482, 23896426].
C8G has its state changed by SLC30A2 [PMID 17065149, 17126599, 17349999, 19494234, 19496757, 23896426]; SLC30A3 [PMID 17349999, 23896426]; SLC30A5 [PMID 17234632, 23896426]; SLC30A8 [PMID 16984975, 23896426]; SLC39A1 [PMID 11301334, 12888280, 14525987, 15322118, 17126599, 23896426 and 1 more]; SLC39A14 [PMID 23896426, 28904291]; SLC39A4 [PMID 12801924, 14709598, 15322118, 17126599, 17202136, 23896426]; SLC39A6 [PMID 12839489, 17126599, 18272141, 23896426]; SLC39A8 [PMID 18390834, 22345571, 23896426, 26102734, 34822840]; SLC47A1 [PMID 23896426, 27871888]; SLC47A2 [PMID 23896426, 27871888]; SLC8A1 [PMID 10329968, 23896426]; TNF [PMID 7532385, 16513158, 19306086, 22345571, 23896426]; TRPM7 [PMID 23896426, 30770447, 32080757]; TRPV5 [PMID 23896426, 23968883]; TRPV6 [PMID 21146870, 23896426, 23968883].
C8G is affected by 17beta-estradiol [PMID 20106945]; 2,3,7,8-tetrachlorodibenzodioxine [PMID 20106945, 21632981, 33387578]; 2,4-dibromophenyl 2,4,6-tribromophenyl ether [PMID 31675489]; 8-anilinonaphthalene-1-sulfonic acid; DAUDA; N(alpha)-methyl-L-tryptophan [PMID 31054353]; O-methyleugenol [PMID 32234424]; Resveratrol [PMID 23557933]; Rosiglitazone [PMID 25572481]; Zinc deficiency; aflatoxin B1 [PMID 19770486, 20106945, 22100608]; aristolochic acid A [PMID 33212167]; benzo[a]pyrene [PMID 20106945, 32234424]; cadmium atom; copper(II) sulfate [PMID 19549813]; cyclosporin A [PMID 20106945, 25562108]; decabromodiphenyl ether [PMID 31675489]; nickel atom; paracetamol [PMID 29067470]; pirinixic acid [PMID 19710929]; quercetin [PMID 21632981]; sodium arsenite [PMID 29301061, 37682722]; tris(2-butoxyethyl) phosphate [PMID 29024780]; troglitazone [PMID 25572481]; urethane [PMID 28818685].
C8G is affected by valproic acid [PMID 29154799].